Organism: Homo sapiens

Regulation collected from pathway and interaction resources:
CDH1 (Cadherin-1) activates [this gene product] [HINT, HPRD, InnateDB, IntAct, KEGG, Lit-BM-17, MPPI, SIGNOR, SPIKE, Wang; PMID 11801604, 16212417, 19016843, 22750944, 34591612, 9326449, 11226248, 7542250, 16219695, 9700170, 10381631, 11960376, 25468996, 8227214, 9233779, 24336504, 17145710]
EGFR (Epidermal growth factor receptor) acts on [this gene product] [ACSN, IntAct, Lit-BM-17, SPIKE; PMID 12040186, 14585353, 17496910, 19568798, 22558232, 25241761, 35512704, 15657067, 24189400, 17145710]
CSNK2A1 (Casein kinase II subunit alpha) inhibits (majority of sources) or activates [this gene product] [HPRD, PhosphoSite, SIGNOR, Sparser, Wang, iPTMnet, phosphoELM; PMID 20093040, 31432583, 32256776, 34767814, 19941816, 20858269]
ERBB2 (Receptor tyrosine-protein kinase erbB-2) acts on [this gene product] [ACSN, InnateDB; PMID 12040186, 14585353, 17496910, 19568798, 22558232, 7999105]
EPHA2 (Ephrin type-A receptor 2) acts on [this gene product] [ACSN; PMID 12040186, 14585353, 17496910, 19568798, 22558232]
FGFR1 (Fibroblast growth factor receptor 1) acts on [this gene product] [ACSN; PMID 12040186, 14585353, 17496910, 19568798, 22558232]
IGF1R (Insulin-like growth factor 1 receptor) acts on [this gene product] [ACSN; PMID 12040186, 14585353, 17496910, 19568798, 22558232]
MET (Hepatocyte growth factor receptor) acts on [this gene product] [ACSN; PMID 12040186, 14585353, 17496910, 19568798, 22558232]
AFDN (Afadin) activates [this gene product] [BioGRID, HPRD, KEGG, Wang; PMID 11907041]
PTPN11 (Tyrosine-protein phosphatase non-receptor type 11) inhibits [this gene product] [SIGNOR; PMID 16767162]
Signalling regulators without a cited paper, each activates [this gene product]: ADAM10, BDNF, CSNK2A2, CSNK2B, FYN, MMP3, MMP7, NTRK2, RAP1A, RAP1B, SRC [Wang]
Signalling regulators without a cited paper, each inhibits [this gene product]: PTPN1 [Wang]
Dephosphorylation at Tyr148 by PTPN11 [SIGNOR; PMID 16767162]
Phosphorylation at Tyr148 by PTPN11 [SIGNOR; PMID 16767162]
Phosphorylation at Ser641 by CSNK2A1 [HPRD, PhosphoSite, SIGNOR, Sparser, phosphoELM; PMID 19941816, 20858269]
Binding partners, no direction known: ACTB [KEGG, Wang]; ACTN1 [BioGRID, HPRD, Lit-BM-17, MPPI, SPIKE, Wang; PMID 7790378, 25241761, 9326449, 16713569]; ACTN4 [KEGG, Wang]; APC [Cui2007, HINT, IntAct, Lit-BM-17, SPIKE, Wang; PMID 26496610, 20936779, 25241761, 7651399, 8259519]; APP [HINT, InnateDB; PMID 21244100, 21832049]; ARMC8 [HINT, Lit-BM-17; PMID 18215130, 30482882]; AXIN1 [Cui2007, Wang]; CDH10 [SPIKE; PMID 10861224]; CDH2 [HPRD, SPIKE, Wang; PMID 12604612]; CDH5 [HPRD, SPIKE; PMID 12003790, 17057644]; [this gene product] [DIP, HINT, IntAct; PMID 23292143, 11447106, 32969337, 36928388]; CTNNB1 [BioGRID, CA1, Cui2007, DIP, HINT, HPRD, InnateDB, IntAct, KEGG, SPIKE, Wang; PMID 7706414, 9512503, 12640114, 17098867, 24509793, 7954478, 14993280, 15294866, 15492215, 16184169, 17052462, 19941816, 26496610, 33961781, 35271311, 9110993, 16219695]; JUP [BioGRID, HINT, HPRD, Lit-BM-17, SPIKE, Wang; PMID 9110993, 14517306, 7650039, 7890674, 20936779, 25241761, 9762469, 16189514]; OBI1 [SPIKE; PMID 20936779]; PSEN1 [HPRD, SPIKE; PMID 10635315, 16189514]; TJP1 [HPRD, KEGG, Wang; PMID 9214391]; TJP2 [HPRD, Wang; PMID 10026224]; UBB [Cui2007, Wang]; VCL [BioGRID, DIP, HINT, HPRD, KEGG, SPIKE, Wang; PMID 9700171, 23292143, 22493458, 26496610, 35271311, 16189514]; ZGPAT [SPIKE; PMID 20936779]

Intercellular roles and location: cell adhesion, intracellular, plasma membrane
SIGNOR pathways: Hippo Signaling; YAP/TAZ regulation
NetPath pathways: Transforming growth factor beta (TGF-beta) receptor

Target: CTNNA1
Identifier: P35221
Protein name: Catenin alpha-1